Enzyme: TRAF2
Organism: Homo sapiens
Modification: ubiquitination
Protein name: TNF receptor-associated factor 2

Substrates and sites (the sources may list a subunit or partner of the modifying enzyme):
MAP3K7: Lys158 [SIGNOR; PMID 20038579]
RIPK1: Lys377 [SIGNOR; PMID 18621737, 21232017, 8702708, 9712898]